Organism: Various betaproteobacteria
Source: RegPrecise 3
Regulator type: Transcription factor
Genomes: Thiobacillus denitrificans (2 genes); Dechloromonas aromatica RCB (5 genes); Thauera sp. MZ1T (3 genes); Chromobacterium violaceum ATCC 12472 (2 genes); Methylobacillus flagellatus KT (2 genes); Laribacter hongkongensis HLHK9 (1 genes); Methylotenera mobilis JLW8 (3 genes)
Most common sites: ATCTGACACTATAAA-(9)-ATCTGAATCTGTTAT, GTCTGTGCCGGTCGG-(10)-TTCTGTGTCTGCACC, ATCTTTTTGTTTCGT-(9)-ACCTGATCCGTTGAT, ATCTGTGCCTATCGA-(10)-TTCTGTTTCTGTGCA, TTCTGTTTCTGTGCA-(10)-AACTGAAACAATACG, ATCTGTTCCTATAAG-(10)-ATCTGAAACTGTTTC

Regulated gene orthologs, most conserved first:
- COG0348 (Polyferredoxin): 6 of 7 genomes (Daro_1066, Tmz1t_2223, CV1452, Mfla_1045, LHK_02096, Mmol_1439)
- COG1845 (Cytochrome c oxidase polypeptide III (EC 1.9.3.1)): 3 of 7 genomes (Tbd_1970, Daro_0445, Tmz1t_2224)
- ydcR (Transcriptional regulator, GntR family domain): 1 of 7 genomes (CV1451)
- cysI (Sulfite reductase [NADPH] hemoprotein beta-component (EC 1.8.1.2)): 1 of 7 genomes (Mmol_1441)

Regulog: YdcR - Various betaproteobacteria
Regulator family: GntR/MocR
